serotonin degradation

Organism: Homo sapiens
Source: HumanCyc 17.1

Identifier: PWY-6313
Pathway class: Hormone, Neurotransmitter, and Signaling Molecule Degradation
Evidence: computational, experimental
References: PMID 17877637, 15677341

Summary:
General Background The neurotransmitter and neuromodulator serotonin has important roles in the mammalian central nervous system including learning, memory and development. Imbalance of serotonin levels is associated with a variety of neurological disorders. Although the central nervous system has been the focus of serotonin research, only a small percentage of total body serotonin is produced and stored in serotonergic neurons of the central nervous system, where it is released into synapses. Approximately 95% of the serotonin in humans originates in the enteric nervous system, where it is produced and stored in enterochromaffin cells of the gastrointestinal tract. Upon release it is taken up by platelets and stored in dense granules (in [PMID 17877637] and [PMID 18651566]). serotonin in peripheral tissues has important roles in the regulation of many physiological processes. Additionally, a serotonergic system in mammalian skin for the biosyntheis and metabolism of serotonin, N-acetyl-serotonin and melatonin has also been studied [PMID 12899690, 14678785]. Reviewed in [PMID 18651566, 19264685] and [PMID 15677341]. See pathway serotonin and melatonin biosynthesis. About This Pathway monoamine oxidase A is primarily responsible for the oxidative deamination of serotonin to 5-hydroxyindole acetaldehyde although monoamine oxidase B can function in its absence (in [PMID 16537538]). Circulating serotonin is mostly derived from peripheral tissues and is primarily metabolized in the liver to 5-hydroxyindole acetate, which is excreted in the urine. The minor metabolite 5-hydroxytryptophol is more hydrophobic and is first sulfated, or glucuronidated before urinary excretion ([PMID 7752817] and in [PMID 12231396]). Low levels of serotonin O-sulfate, produced by phenol (aryl) sulfotransferase (EC 2.8.2.1), have been identified in both the central and enteric nervous systems [PMID 17877637, 3459671] and isoforms SULT1A1, SULT1A3 and SULT1C#2 have been shown to sulfate serotonin [PMID 17908235]. 5-hydroxyindole thiazolidine carboxylate is a condensation product of 5-hydroxyindole acetaldehyde and L-cysteine that has been shown to form in the central and enteric nervous systems, but does not accumulate presumably due to the action of mitochondrial aldehyde dehydrogenase (aldehyde dehydrogenase 2, EC 1.2.1.3) [PMID 16537538]. In addition, 7-hydroxylated serotonin may be formed as a result of cellular oxidative stress and subsequently sulfated [PMID 17908235] (not shown).

Reactions in order:
1. serotonin + H2O + oxygen => ammonia + H+ + 5-hydroxyindole acetaldehyde + hydrogen peroxide (EC 1.4.3.4; RXN-10778)
   enzyme: serotonin deaminase, encoded by MAOA; evidence: experimental, PMID 11812236. Note: Eukaryotic mitochondrial monoamine oxidase (MAO) catalyze the oxidative deamination of primary and secondary aromatic amines to imines, with concomitant reduction of oxygen to hydrogen peroxide [PMID 15111100]. It is an outer membrane mitochondrial enzyme comprising of two isoforms, amine oxidase A and monoamine oxidase B, encoded by two different genes located on the X chromosome locus p11.2-11.4 [PMID 2744764]. The two genes comprise of 15 exons with similar exon-intron organization and share about 70% sequence identity at the amino acid level [PMID 2023912][PMID 3387449][PMID 4291912]. Dopamine, tyramine, and tryptamine are common substrates. MAO is a flavo-protein with FAD as a cofactor [PMID 7626622]. While monoamine oxidase A (MAO A) catalyzes the oxidative deamination of biogenic and xenobiotic amines, it preferentially oxidizes biogenic amines such as (R)-noradrenaline, (R)-adrenaline and serotonin. It is irreversibly inactivated by clorgyline an acetylenic inhibitor [PMID 2023912]. Besides the CNS, the enzyme is expressed in heart, liver, stomach, duodenum, blood vessels and kidney. The recombinant enzyme from human liver has been expressed at high level and purified from Komagataella pastoris. The apparent molecular mass was determined by electrospray mass spectrometry [PMID 11812236]. It has also been expressed in Saccharomyces cerevisiae [PMID 2125217]. The crystal structure of the human enzyme was determined and found to be unique in its crystallization and hydrodynamic behavior in solution as a monomer [PMID 16129825]. The cofactor (prosthetic group) FAD is covalently attached [PMID 2125217], reviewed in [PMID 14697876]. Gastrointestinal MAO A metabolizes dietary amines like tyramine present in cheese and wine and prevents from entering the body. The use of some types of anti-depressants which inhibit MAO A give rise to the "cheese reaction", whereby unmetabolized tyramine enters the circulation and induces a significant release of noradrenaline from peripheral adrenergic neurons causing massive hypertension [PMID 16402116]. MAO A promoter-region polymorphism confers a higher risk for ADHD [PMID 12140786]. A point mutation in the eighth exon of the MAOA structural gene, changes a glutamine to a termination codon resulting in complete MAOA deficiency characterized by borderline mental retardation and abnormal behavior, called Brunner syndrome [PMID 8211186].
   enzyme: serotonin oxidase, encoded by MAOA; cofactors: FAD; evidence: experimental, PMID 11812236. Note: Eukaryotic mitochondrial monoamine oxidase (MAO) catalyze the oxidative deamination of primary and secondary aromatic amines to imines, with concomitant reduction of oxygen to hydrogen peroxide [PMID 15111100]. It is an outer membrane mitochondrial enzyme comprising of two isoforms, amine oxidase A and monoamine oxidase B, encoded by two different genes located on the X chromosome locus p11.2-11.4 [PMID 2744764]. The two genes comprise of 15 exons with similar exon-intron organization and share about 70% sequence identity at the amino acid level [PMID 2023912][PMID 3387449][PMID 4291912]. Dopamine, tyramine, and tryptamine are common substrates. MAO is a flavo-protein with FAD as a cofactor [PMID 7626622]. While monoamine oxidase A (MAO A) catalyzes the oxidative deamination of biogenic and xenobiotic amines, it preferentially oxidizes biogenic amines such as (R)-noradrenaline, (R)-adrenaline and serotonin. It is irreversibly inactivated by clorgyline an acetylenic inhibitor [PMID 2023912]. Besides the CNS, the enzyme is expressed in heart, liver, stomach, duodenum, blood vessels and kidney. The recombinant enzyme from human liver has been expressed at high level and purified from Komagataella pastoris. The apparent molecular mass was determined by electrospray mass spectrometry [PMID 11812236]. It has also been expressed in Saccharomyces cerevisiae [PMID 2125217]. The crystal structure of the human enzyme was determined and found to be unique in its crystallization and hydrodynamic behavior in solution as a monomer [PMID 16129825]. The cofactor (prosthetic group) FAD is covalently attached [PMID 2125217], reviewed in [PMID 14697876]. Gastrointestinal MAO A metabolizes dietary amines like tyramine present in cheese and wine and prevents from entering the body. The use of some types of anti-depressants which inhibit MAO A give rise to the "cheese reaction", whereby unmetabolized tyramine enters the circulation and induces a significant release of noradrenaline from peripheral adrenergic neurons causing massive hypertension [PMID 16402116]. MAO A promoter-region polymorphism confers a higher risk for ADHD [PMID 12140786]. A point mutation in the eighth exon of the MAOA structural gene, changes a glutamine to a termination codon resulting in complete MAOA deficiency characterized by borderline mental retardation and abnormal behavior, called Brunner syndrome [PMID 8211186].
2. H+ + 5-hydroxyindole acetaldehyde + NADH => 5-hydroxytryptophol + NAD+ (EC 1.1.1.1; RXN-10781)
   enzyme: alcohol dehydrogenase, encoded by ADH6
   enzyme: 5-hydroxyindole acetaldehyde reductase, encoded by ADH1B; evidence: experimental, PMID 10336614. Note: Multiple forms and gene loci for human alcohol dehydrogenase (ADH) have been identified and characterized [PMID 11398342, 7957198]. The family of alcohol dehydrogenases consists of up to 20 distinct isoenzymes. Members of this family metabolize a wide variety of substrates including ethanol, retinol, other aliphatic alcohols, hydroxysteroids, and lipid peroxidation products [PMID 8239669]. Alcohol dehydrogenase 2 (alcohol:NAD+ oxidoreductase) exhibits high activity for ethanol oxidation and plays a major role in oxidative ethanol degradation [PMID 8248232]. Four major classes of ADHs have been identified in humans and differentiated on the basis of physical properties, structure, and tissue distribution [PMID 3066190, 12818203]. Class I ADHs are widespread but show significant activity variability across different tissues. Conversely, class II ADHs have limited tissue distribution whilst class III ADHs are abundant but show little variability of activity [PMID 8032161]. Under normal physiological conditions, class I alcohol dehydrogenases (alcohol dehydrogenase 2) mediate the majority of hepatic ethanol oxidation [PMID 8248232]. The distribution of isoenzymes varies by tissue such that the relative activities of the different ADH classes vary from tissue to tissue [PMID 8239669, 1616124, 12870777]. For example, in pancreas class III isoenzyme exhibited the highest activity of all ADH isoenzymes tested and it was about 7 times higher than the activity of class I but the activities of II and IV were low [PMID 12870777]. Furthermore, the relative activity of ADHs within a given tissue may vary by gender [PMID 12870777]. For example, ADH isoenzyme activities have been measured in the livers of male and female patients and total ADH and class I and II activities were found to be significantly higher in males than in females [PMID 12696080]. Alcohol dehydrogenases function as dimers which arise from association of eight distinct subunits (alpha, beta 1, beta 2, beta 3, gamma 1, gamma 2, pi and chi) into active dimeric molecules. Subunits hybridize within but not between classes [PMID 3569190]. There are three types of subunit in class I - alpha, beta and gamma [PMID 2347582]. All known isoenzymes (homodimeric and heterodimeric) have been isolated and purified to homogeneity [PMID 3569190]. Kinetic studies of the isoenzymes demonstrate marked differences in substrate and inhibitor specificities and catalytic activities [PMID 3619918, 8239669]. For example, the Km values for NAD+ and ethanol vary up to 1,000-fold across isoenzymes. Polymorphic variants, including a common functional variant of class I ADHs have also been identified [PMID 3066190, 2679216]. Variants show distinct kinetic properties [PMID 2398055]. A common variant results from a single nucleotide polymorphism [PMID 2547609]. The presence of variants may influence the risk and severity of alcoholism [PMID 12351924].
3. 5-hydroxytryptophol + UDP-α-D-glucuronate => 5-hydroxytryptophol glucuronide + UDP (EC 2.4.1.17; RXN-10784)
   enzyme: UDP-glucuronosyltransferase 2B11 precursor, microsomal, encoded by UGT2B11; located in membrane
   enzyme: UDP-glucuronosyltransferase (fragment), gene not recorded
4. 5-hydroxytryptophol + phosphoadenosine-5'-phosphosulfate => adenosine 3',5'-bisphosphate + H+ + 5-hydroxytryptophol sulfate (EC 2.8.2.1; RXN-10782)
   enzyme: Sulfotransferase 1A1, encoded by SULT1A1
   enzyme: 5-hydroxytryptophol sulfotransferase, encoded by SULT1A2; evidence: experimental, PMID 447677. Note: The mammalian sulfotransferases are homodimeric cytosolic enzymes which form the SULT gene superfamily. There are at least ten distinct human SULT forms, of which two are splice variants with the other forms encoded by separate genes [PMID 10720750]. They strongly differ in their tissue distribution and their substrate specificity [PMID 11154739]. Sulfotransferases detoxify and bioactivate a broad spectrum of substrates including hormones, neurotransmitters, drugs and xenobiotics. They utilize the sulfonate donor 3'-phosphoadenylyl-sulfate to sulfoconjugate a variety of molecules. The SULT1 family enzymes sulfoconjugate phenolic compounds, including the phenolic hydroxyl group of iodothyronines. Sulfoconjugation is believed to accelerate the degradation of iodothyronines and may affect their bioavailability in tissues. Polymorphisms in SULT1A2 have been associated with several types of cancer [PMID 12455060].
   follows step 2
5. H2O + 5-hydroxyindole acetaldehyde + NAD+ => 5-hydroxyindole acetate + 2 H+ + NADH (EC 1.2.1.3; RXN-10780)
   enzyme: 5-hydroxyindole acetaldehyde dehydrogenase, encoded by ALDH2; evidence: experimental, PMID 3526948. Note: Aldehyde dehydrogenases catalyze the pyridine nucleotide-dependent oxidation of aldehydes to acids [PMID 12616643]. Aldehyde dehydrogenase 2 (ALDH2) is a mitochondrial enzyme [PMID 3582651] that has relatively high affinity for acetaldehyde such that under physiological conditions it mediates essentially all hepatic acetaldehyde oxidation. The active enzyme is a homotetramer [PMID 12081471] and exhibits a relatively low Km for acetaldehyde (0.2 +/- 0.02 uM) [PMID 8155713]. By comparison, the liver cytosolic aldehyde dehydrogenase isoenzyme (ALDH-1) has a Km for acetaldehyde that is approximately three orders of magnitude greater [PMID 8155713]. ALDH2 is one of three distinct aldehyde dehydrogenase isolated from the human liver [PMID 3610592, 4065146]. Isoenzymes are differentiated based on electrophoretic mobility, kinetic properties, and subcellular localizations. The broader superfamily of human aldehyde dehydrogenases consists of at least 17 distinct enzymes differentiated on the basis of physical properties, tissue distribution, subcellular location, substrate specificity, and cofactor preference. The chromosomal locations and organization of all genes encoding members of this superfamily have been defined [PMID 12616643, 1306115]. A variant of the enzyme that results from a single nucleotide polymorphism (SNP) of the ALDH2 gene is found in approximately 50% of the Asian population [PMID 4015823]. The SNP is associated with phenotypic reduction of catalytic activity in both heterozygotes and homozygotes. This reduced activity is caused by a structural point mutation at amino acid position 487 resulting in substitution of Lys for Glu (E487K) [PMID 11398342]. Reduced ALDH2 activity results in higher acetaldehyde levels after alcohol intake and this is thought to contribute to the flushing and other vasomotor symptoms observed in some Asians after alcohol consumption [PMID 8903321]. The reduced catalytic activity of the variant enzyme results from an increased Km for NAD(+) and a decreased specific activity. Heterotetramers of human liver mitochondrial (class 2) aldehyde dehydrogenase have been expressed in Escherichia coli. Km for NAD of recombinant human enzyme increased more than 150-fold. Furthermore, heterotetrameric enzymes exhibited 16-18% of the activity of "wild type" enzyme whilst E487K homotetramers exhibited 8% of native enzyme activtiy, i.e., in heterotetramers composed of both subunit types, the variant subunit was dominant over the wild type [PMID 11009616, 8940116]. The structure of bovine mitochondrial aldehyde dehydrogenase 2 has been solved at 2.65A in its free form. The form complexed with NAD+ has also been solved (to 2.75A). The structure consists of three domains; a small three-stranded beta-sheet domain and two dinucleotide-binding domains. The beta sheet plays a role in subunit interactions [PMID 9195888, 12081471, 10631996]
   enzyme: 5-hydroxyindole acetaldehyde dehydrogenase, encoded by ALDH3A2; located in peroxisomal membrane. Note: Mutations in gene HS01061 encoding fatty aldehyde dehydrogenase are responsible for Sjogren-Larsson syndrome, a rare autosomal recessive neurocutaneous disorder characterized by mental retardation, spasticity and ichthyosis [PMID 10577908, 8528251, 7485163, 7894487]. This fatty aldehyde dehydrogenase was suggested to be involved in the α-oxidation of 3-methyl-branched fatty acids [PMID 9662422]. Later work identified this enzyme as being involved the breakdown of phytol. Fibroblasts derived from Sjogren Larsson syndrome patients were found to be defcient in the conversion of phytol to phytenate, suggesting the involvement of this enzyme in the conversion of phytol to phytenate via phytenal [PMID 15110319]. The gene encoding this enzyme is expressed in a variety of tissues, although the expression level in liver and skeletal muscle was higher than in other tissues [PMID 9070922]. Human cell lines expressing splice variants of the mouse enzyme were studied imunochemically. Variant FALDH-V was detected only in peroxisomal membranes. The remaining variants, including the predominant form FALDH-N, were detected in the endoplasmic reticulum. Metabolomics analysis showed that the FALDH-V variant is the key enzyme in the degradation of phytol and phytanate. However both variants were suggested to protect peroxisomes against oxidative stress [PMID 17510064]. See pathways phytol degradation, fatty acid α-oxidation II and fatty acid α-oxidation III.
   follows step 1
6. L-cysteine + 5-hydroxyindole acetaldehyde <=> H2O + 5-hydroxyindole thiazolidine carboxylate (RXN-10779)
   no enzyme is linked to this step in the database
   follows step 1
7. serotonin + phosphoadenosine-5'-phosphosulfate => adenosine 3',5'-bisphosphate + H+ + serotonin O-sulfate (EC 2.8.2.1; RXN-10777)
   enzyme: serotonin sulfotransferase, encoded by SULT1A3; evidence: experimental, PMID 17908235. Note: It has been shown that purified, recombinant SULT1A1, SULT1A3 and SULT1C#2 isoforms had differential sulfating activities toward serotonin, dopamine, L-dopa and their hydroxylated derivatives [PMID 17908235]. The mammalian sulfotransferases are homodimeric cytosolic enzymes which form the SULT gene superfamily. There are at least ten distinct human SULT forms, of which two are splice variants with the other forms encoded by separate genes [PMID 10720750]. They strongly differ in their tissue distribution and their substrate specificity [PMID 11154739]. Sulfotransferases detoxify and bioactivate a broad spectrum of substrates including hormones, neurotransmitters, drugs and xenobiotics. They utilize the sulfonate donor 3'-phosphoadenylyl-sulfate to sulfoconjugate a variety of molecules. The SULT1 family enzymes sulfoconjugate phenolic compounds, including the phenolic hydroxyl group of iodothyronines. Sulfoconjugation is believed to accelerate the degradation of iodothyronines and may affect their bioavailability in tissues. SULT1A3 prefers endogenous catecholamines as substrates and is highly expressed in the gastrointestinal tract (in [PMID 9855620]). The enzyme has been purified from human brain [PMID 3860259]. The molecular mass of the native dimeric enzyme was determined by a combination of dynamic light scattering, and sedimentation equilibrium experiments [PMID 10336855].The crystal structure of this enzyme has been reported [PMID 10543947, 16083857].

Genes (9): MAOA, ADH6, ADH1B, UGT2B11, SULT1A1, SULT1A2, ALDH2, ALDH3A2, SULT1A3
